GR 65630
Homo sapiens, Comparative Toxicogenomics Database, MeSH C059068

GR 65630 binds to protein:
- HTR3A (PMID 16041395)

Interactions in context:
- Metoclopramide inhibits the reaction [GR 65630 binds to HTR3A protein] (PMID 16041395)
